Monoamines (cpd27529) in ModelSEED biochemistry

formula C2H6NR2, charge 1; SMILES *C[NH2+]C*

Synonyms: a monoamine

MetaCyc Monoamines, Secondary-Amines

Formed in:
- H2O + O2 + Diamines <=> NH3 + H2O2 + Monoamines (rxn25693, EC 1.4.3.22)
Consumed in:
- H2O + O2 + Monoamines <=> H2O2 + Aldehydes + Primary-Amines (rxn25691, EC 1.4.3.4)